EC 3.1.8.1: aryldialkylphosphatase (BRENDA) (part 17 of 28)
Reaction: An aryl dialkyl phosphate + H2O = dialkyl phosphate + an aryl alcohol

Source tissue:
- PON2 expression is weaker than that of PON1 and PON3, and is absent in submandibular gland, nerve cells, and adipocytes; Mus musculus [Marsillach 2008]
- cells are grown in a minimal medium containing dimethyl-parathion as sole source of phosphate reveal that proton motif force (PMF) is required for efficient uptake and utilization of dimethyl-parathion as sole source of phosphate, no growth is observed in cultures having PMF inhibitor CCCP; Sphingobium fuliginis [Gudla 2019]
- enzyme OPH supports Brevundimonas diminuta growth with methyl-parathion as sole phosphate source; Brevundimonas diminuta [Parthasarathy 2016]
- the enzyme is synthesized primarily in the liver and secreted into the plasma, where it is associates with high density lipoproteins (HDL); Homo sapiens [Ponce-Ruiz 2017]
- adipocyte (PON1); Mus musculus [Marsillach 2008]
- arterial smooth muscle cell; Homo sapiens [Ng 2001]
- artery wall; Homo sapiens [Ng 2001]
- blood; Homo sapiens [Kotur-Stevuljevic 2008, Kul 2017, Zsiros 2016]
- blood (PON1 activity is lower in chronic hepatitis patients compared with the control subjects); Homo sapiens [Kilic 2005]
- blood (of patients with disorders of galactose metabolism. Low total antioxidant status and high galactose 1-phosphate levels may reduce activity of paraoxonase 1/arylesterase); Homo sapiens [Schulpis 2007a]
- blood plasma; Rattus norvegicus, Homo sapiens, Mus musculus [Gil 1993a, Nishio 1997, Gil 1994, Pellin 1990, Nguyen 2006, Rochu 2007b, Park 2006, Abd-Allah 2008, Blum 2008, Kasprzak 2009, Pasca 2010, Jaichander 2008, Richter 2009, Harisa 2011, Ponce-Ruiz 2017]
- blood serum; Ovis aries, Homo sapiens, Oryctolagus cuniculus, Bos taurus [Mackness 1988, Aviram 1998, Smolen 1991, Haagen 1992, Kuo 1995, Yeung 2004, Draganov 2005, Miyamoto 2005, Santanam 2007, Sirivarasai 2007, Isik 2007, Gaidukov 2007, Tripathy 2017, Arulkumar 2017, Bizon 2018, Kahveci 2015, Cebi 2015, Perla-Kajan 2018, Korkmaz 2016, Korkmaz 2015]
- blood serum (PON1 activity determined towards the synthetic compounds paraoxon and phenyl acetate reflects no association with markers of oxidative stress); Homo sapiens [Sumegova 2006]
- blood serum (contains A-type paraoxonase and B-type paraoxonase); Homo sapiens [Kuo 1995]
- blood serum (determination of the distribution of the PON1 192Q/R and -108C/T polymorphisms in a Peruvian population and comparison of the distribution of these polymorphisms with those of other world populations); Homo sapiens [Catano 2006]
- blood serum (in serum, the esterase is tightly bound to the high density lipoproteins, particularly apo A-l); Homo sapiens [La Du 1993]
- blood serum (in the blood of Gulf War veterans who developed delayed neurotoxicity symptoms the levels of serum paraoxonase (PON1) isozyme type Q is significantly lower than in the control, unaffected veteran group); Homo sapiens [La Du 2001]
- blood serum (of A and B phenotypes. Human serum contains a single enzyme with both paraoxonase and arylesterase activities); Homo sapiens [Gan 1991]
- blood serum (of patients with type II diabetes mellitus. There are no differences in paraoxonase activities between the gender- and phenotype-matched diabetic and control groups. Less antiatherogenic paraoxonase B allele is more frequent in type II diabetes mellitus than in the healthy population. Their lipid status is more atherogenic, which could indicate a risk of premature atherosclerosis); Homo sapiens [Juretic 2006]
- blood serum (phenylketonuric patients. PON-aryl activities are strongly related to the dietary control of phenylketonuric patients); Homo sapiens [Schulpis 2007b]
- bronchiolus (epithelial cells of the bronchiole, PON1); Mus musculus [Marsillach 2008]
- cardiac muscle (PON1); Mus musculus [Marsillach 2008]
- cell culture (an engineered strain growing on parathion); Pseudomonas putida [Walker 2002]
- chondrocyte (PON1); Mus musculus [Marsillach 2008]
- commercial preparation (purified recombinant human PON1); Homo sapiens [Abulimite 2015]
- encephalon (fibre tracts of the encephalon, PON1); Mus musculus [Marsillach 2008]
- HeLa cell; Homo sapiens [Hsu 2008]
- Hep-G2 cell; Homo sapiens [Ng 2001, Sinan 2006a, Sinan 2006b, Jaichander 2008, Kockar 2010]
- Hep-G2 cell (hepatoma cell line); Homo sapiens [Sinan 2006a]
- hepatocyte (PON1); Mus musculus [Marsillach 2008]
- hepatoma cell; Homo sapiens [Sinan 2006b]
- intestine (surface epithelium of the intestine, PON1); Mus musculus [Marsillach 2008]
- kidney (kidney proximal tubulus, PON1); Mus musculus [Marsillach 2008]
- lens (eye lens epithelium, PON1); Mus musculus [Marsillach 2008]
- leukocyte (PON1); Mus musculus [Marsillach 2008]
- liver; Homo sapiens, Rattus norvegicus, Mus musculus [Gonzalo 1998, Gil 1993a, Huang 1994, Pond 1998, Gil 1994, Gil 1993b, Pellin 1990, Little 1989, Rodrigo 1997, Rodrigo 2003, Soukharev 2004, Sinan 2006a, Costa 2005a, Sinan 2006b, Parker-Katiraee 2008, Jaichander 2008, Harisa 2011, Kartkaya 2013, Ponce-Ruiz 2017]
- liver (main localization of enzyme production); Mus musculus, Homo sapiens [James 2004]
- liver (primarily expressed in liver); Homo sapiens [Yun 2017]
- liver (the enzyme is expressed mainly in the liver); Homo sapiens [Hu 2009]
- liver (the enzyme is synthesized in the liver); Homo sapiens [Kasprzak 2009, Camuzcuoglu 2009a]
- liver (the serum enzyme is secreted to blood from liver); Homo sapiens [Harel 2004]
- liver (two proteins capable of hydrolyzing paraoxon are present in rat liver microsomes, enzyme form M1 and M2); Rattus norvegicus [Rodrigo 1999]
- megakaryocyte (PON1); Mus musculus [Marsillach 2008]
- muscle (PON2 expression is restricted to the endomysium in muscle cells); Mus musculus [Marsillach 2008]
- ovary follicular fluid (PON1); Mus musculus [Marsillach 2008]
- pancreas (exocrine pancreas acini, PON1); Mus musculus [Marsillach 2008]
- pericardial fluid; Homo sapiens [Hernandez 1993]
- plasma; Rattus norvegicus, Homo sapiens [Gil 1993a, Hernandez 1993, Nguyen 2009, Samra 2010, Renault 2010]
- retina (PON1); Mus musculus [Marsillach 2008]
- sebaceous gland (acini of the sebaceous gland, PON1); Mus musculus [Marsillach 2008]
- semen; Bos taurus [Dedeoglu 2014]
- seminiferous tubule (PON1); Mus musculus [Marsillach 2008]
- serum; Homo sapiens, Oryctolagus cuniculus, Mus musculus, Rattus norvegicus, Sus scrofa, Bos taurus, Felis catus, Hydrochoerus hydrochaeris, Meles taxus, Scyliorhinus canicula [Tanaka-Kawai 1993, Furlong 1991, Mackness 1987, Mackness 1991, Hassett 1991, Josse 2002, Sinan 2006a, Yeung 2004, Costa 2005a, James 2004, Briseno-Roa 2006, Thomas-Moya 2006, Pasca 2006, Saruhan 2007, Muacevic-Katanec 2007, Aslan 2008, Rochu 2007a, Sinan 2006b, Forrest 2006, Yeung 2007, Farid 2008, Kanamori-Kataoka 2009, Efrat 2009, Alici 2008, Schulpis 2008]
- serum; further papers [Barim 2009, Garces 2008, van den Berg 2008, Rock 2008, Wills 2008, Hu 2009, Popa 2009, Gencer 2009, Ekinci 2009, Fairchild 2011, Camuzcuoglu 2009b, Cole 2010, Valiyaveettil 2010, Valiyaveettil 2011a, Moghtaderi 2011, Hashemi 2011, Cayir 2010, Bayrak 2011, Duygu 2011, Sayin 2012, Arslan 2012, Valiyaveettil 2011b, Erzengin 2012, Erzengin 2014, Olama 2013]

References:
[Mackness 1988] Mackness, M.I.; Walker, C.H. Multiple forms of sheep serum A-esterase activity associated with the high-density lipoprotein (1988), Biochem. J., 250, 539-545.
[Gonzalo 1998] Gonzalo, M.C.; Gil, F.; Hernandez, A.F.; Rodrigo, L.; Villanueva, E.; Pla, A. Human liver paraoxonase (PON1): subcellular distribution and characterization (1998), J. Biochem. Mol. Toxicol., 12, 61-69.
[Aviram 1998] Aviram, M.; Rosenblatt, M.; Bisgaier, C.L.; Newton, R.S.; Primo-Parmo, S.L.; La Du, B.N. Paraoxonase inhibits high-density lipoprotein oxidation and preserves its functions. A possible peroxidative role for paraoxonase (1998), J. Clin. Invest., 101, 1581-1590.
[Gil 1993a] Gil, F.; Pla, A.; Gonzalvo, M.C.; Hernandez, A.F.; Villanueva, E. Rat liver paraoxonase: subcellular distribution and characterization (1993), Chem. Biol. Interact., 87, 149-154.
[Hernandez 1993] Hernandez, A.F.; Pla, A.; Valenzuela, A.; Gil, F.; Villanueva, E. Characterization of paraoxonase activity in pericardial fluid: usefulness as a marker of coronary disease (1993), Chem. Biol. Interact., 87, 173-177.
[Gan 1991] Gan, K.N.; Smolen, A.; Eckerson, H.W.; La Du, B.N. Purification of human serum paraoxonase/arylesterase. Evidence for one esterase catalyzing both activities (1991), Drug Metab. Dispos., 19, 100-106.
[Smolen 1991] Smolen, A.; Eckerson, H.W.; Gan, K.N.; Hailat, N.; La Du, B.N. Characteristics of the genetically determined allozymic forms of human serum paraoxonase/arylesterase (1991), Drug Metab. Dispos., 19, 107-112.
[Huang 1994] Huang, Y.S.; Woods, L.; Sultatos, L.G. Solubilization and purification of A-esterase from mouse hepatic microsomes (1994), Biochem. Pharmacol., 48, 1273-1280.
[Haagen 1992] Haagen, L.; Brock, A. A new automated method for phenotyping arylesterase (EC 3.1.1.2) based upon inhibition of enzymatic hydrolysis of 4-nitrophenyl acetate by phenyl acetate (1992), Eur. J. Clin. Chem. Clin. Biochem., 30, 391-395.
[Nishio 1997] Nishio, E.; Watanabe, Y. Cigarette smoke extract inhibits plasma paraoxonase activity by modification of the enzyme s free thiols (1997), Biochem. Biophys. Res. Commun., 236, 289-293.
[Pond 1998] Pond, A.L.; Chambers, H.W.; Coyne, C.P.; Chamers, J.E. Purification of two rat hepatic proteins with A-esterase activity toward chlorpyrifos-oxon and paraoxon (1998), J. Pharmacol. Exp. Ther., 286, 1404-1411.
[Tanaka-Kawai 1993] Tanaka-Kawai, H.; Yomoda, S. Molecular weight and substrate characteristics of human serum arylesterase following purification by immuno-affinity chromatography (1993), Clin. Chim. Acta, 215, 127-138.
[Furlong 1991] Furlong, C.E.; Richter, R.J.; Chapline, C.; Crabb, J.W. Purification of rabbit and human serum paraoxonase (1991), Biochemistry, 30, 10133-10140.
[Mackness 1987] Mackness, M.I.; Thompson, H.M.; Hardy, A.R.; Walker, C.H. Distinction between A-esterases and arylesterases. Implications for esterase classification (1987), Biochem. J., 245, 293-296.
[Mackness 1991] Mackness, M.I.; Arrol, S.; Durrington, P.N. Substrate specificity of human serum paraoxonase (1991), Biochem. Soc. Trans., 19, 304S.
[Hassett 1991] Hassett, C.; Richter, R.J.; Humbert, R.; Chapline, C.; Crabb, J.W.; Omiecinski, C.J.; Furlong, C.E. Characterization of cDNA clones encoding rabbit and human serum paraoxonase: the mature protein retains its signal sequence (1991), Biochemistry, 30, 10141-10149.
[Gil 1994] Gil, F.; Gonzalvo, M.C.; Hernandez, A.F.; Villanueva, E.; Antonio, P. Differences in the kinetic properties, effect of calcium and sensitivity to inhibitors of paraoxon hydrolase activity in rat plasma and microsomal fraction from rat liver (1994), Biochem. Pharmacol., 48, 1559-1568.
[La Du 1993] La Du, B.N.; Adkins, S.; Kuo, C.L.; Lipsig, D. Studies on human serum paraoxonase/arylesterase (1993), Chem. Biol. Interact., 87, 25-34.
[Gil 1993b] Gil, F.; Pla, A.; Gonzalco, M.C.; Hernandez, A.F.; Villanueva, E. Partial purification of paraoxonase from rat liver (1993), Chem. Biol. Interact., 87, 69-75.
[Pellin 1990] Pellin, M.C.; Moretto, A.; Lotti, M.; Vilanova, E. Distribution and some biochemical properties of rat paraoxonase activity (1990), Neurotoxicol. Teratol., 12, 611-614.
[Little 1989] Little, J.S.; Broomfield, C.A.; Fox-Talbot, M.K.; Boucher, L.J.; MacIver, B.; Lenz, D.E. Partial characterization of an enzyme that hydrolyzes sarin, soman, tabun, and diisopropyl phosphorofluoridate (DFP) (1989), Biochem. Pharmacol., 38, 23-29.
[Rodrigo 1997] Rodrigo, L.; Gil, F.; Hernandez, A.F.; Marina, A.; Vazquez, J.; Pla, A. Purification and characterization of paraoxon hydrolase from rat liver (1997), Biochem. J., 321, 595-601.
[Josse 2002] Josse, D.; Ebel, C.; Stroebel, D.; Fontaine, A.; Borges, F.; Echalier, A.; Baud, D.; Renault, F.; le Maire, M.; Chabrieres, E.; Masson, P. Oligomeric states of the detergent-solubilized human serum paraoxonase (PON1) (2002), J. Biol. Chem., 277, 33386-33397.
[Rodrigo 1999] Rodrigo, L.; Gil, F.; Hernandez, A.F.; Pla, A. Identification of two rat liver proteins with paraoxonase activity: biochemical evidence for the identity of paraoxonase and arylesterase (1999), Chem. Biol. Interact., 119-120, 263-275.
[Ng 2001] Ng, C.J.; Wadleigh, D.J.; Gangopadhyay, A.; Hama, S.; Grijalva, V.R.; Navab, M.; Fogelman, A.M.; Reddy, S.T. Paraoxonase-2 is a ubiquitously expressed protein with antioxidant properties and is capable of preventing cell-mediated oxidative modification of low density lipoprotein (2001), J. Biol. Chem., 276, 44444-44449.
[Kuo 1995] Kuo, C.L.; La Du, B.N. Comparison of purified human and rabbit serum paraoxonases (1995), Drug Metab. Dispos., 23, 935-944.
[La Du 2001] La Du, B.N.; Billecke, S.; Hsu, C.; Haley, R.W.; Broomfield, C.A. Serum paraoxonase (PON1) isozymes: the quantitative analysis of isozymes affecting individual sensitivity to environmental chemicals (2001), Drug Metab. Dispos., 29, 566-569.
[Rodrigo 2003] Rodrigo, L.; Gil, F.; Hernandez, A.F.; Lopez, O.; Pla, A. Identification of paraoxonase 3 in rat liver microsomes: purification and biochemical properties (2003), Biochem. J., 376, 261-268.
[Soukharev 2004] Soukharev, S.; Hammond, D.J. A fluorogenic substrate for detection of organophosphatase activity (2004), Anal. Biochem., 327, 140-148.
[Sinan 2006a] Sinan, S.; Kockar, F.; Gencer, N.; Yildirim, H.; Arslan, O. Amphenicol and macrolide derived antibiotics inhibit paraoxonase enzyme activity in human serum and human hepatoma cells (HepG2) in vitro (2006), Biochemistry (Moscow), 71, 46-50.
[Yeung 2004] Yeung, D.T.; Josse, D.; Nicholson, J.D.; Khanal, A.; McAndrew, C.W.; Bahnson, B.J.; Lenz, D.E.; Cerasoli, D.M. Structure/function analyses of human serum paraoxonase (HuPON1) mutants designed from a DFPase-like homology model (2004), Biochim. Biophys. Acta, 1702, 67-77.
[Costa 2005a] Costa, L.G.; Cole, T.B.; Vitalone, A.; Furlong, C.E. Measurement of paraoxonase (PON1) status as a potential biomarker of susceptibility to organophosphate toxicity (2005), Clin. Chim. Acta, 352, 37-47.
[James 2004] James, R.W.; Deakin, S.P. The importance of high-density lipoproteins for paraoxonase-1 secretion, stability, and activity (2004), Free Radic. Biol. Med., 37, 1986-1994.
[Draganov 2005] Draganov, D.I.; Teiber, J.F.; Speelman, A.; Osawa, Y.; Sunahara, R.; La Du, B.N. Human paraoxonases (PON1, PON2, and PON3) are lactonases with overlapping and distinct substrate specificities (2005), J. Lipid Res., 46, 1239-1247.
[Briseno-Roa 2006] Briseno-Roa, L.; Hill, J.; Notman, S.; Sellers, D.; Smith, A.P.; Timperley, C.M.; Wetherell, J.; Williams, N.H.; Williams, G.R.; Fersht, A.R.; Griffiths, A.D. Analogues with fluorescent leaving groups for screening and selection of enzymes that efficiently hydrolyze organophosphorus nerve agents (2006), J. Med. Chem., 49, 246-255.
[Miyamoto 2005] Miyamoto, T.; Takahashi, Y.; Oohashi, T.; Sato, K.; Oikawa, S. Bovine paraoxonase 1 activities in serum and distribution in lipoproteins (2005), J. Vet. Med. Sci., 67, 243-248.
[Harel 2004] Harel, M.; Aharoni, A.; Gaidukov, L.; Brumshtein, B.; Khersonsky, O.; Meged, R.; Dvir, H.; Ravelli, R.B.G.; McCarthy, A.; Toker, L.; Silman, I.; Sussman, J.L.; Tawfik, D.S. Structure and evolution of the serum paraoxonase family of detoxifying and anti-atherosclerotic enzymes (2004), Nat. Struct. Mol. Biol., 11, 412-419.
[Thomas-Moya 2006] Thomas-Moya, E.; Gianotti, M.; Llado, I.; Proenza, A.M. Effects of caloric restriction and gender on rat serum paraoxonase 1 activity (2006), J. Nutr. Biochem., 17, 197-203.
[Pasca 2006] Pasca, S.P.; Nemes, B.; Vlase, L.; Gagyi, C.E.; Dronca, E.; Miu, A.C.; Dronca, M. High levels of homocysteine and low serum paraoxonase 1 arylesterase activity in children with autism (2006), Life Sci., 78, 2244-2248.
[Kilic 2005] Kilic, S.S.; Aydin, S.; Kilic, N.; Erman, F.; Celik, I. Serum arylesterase and paraoxonase activity in patients with chronic hepatitis (2005), World J. Gastroenterol., 11, 7351-7354.
[Sumegova 2006] Sumegova, K.; Blazicek, P.; Waczulikova, I.; Zitnanova, I.; Durackova, Z. Activity of paraoxonase 1 (PON1) and its relationship to markers of lipoprotein oxidation in healthy Slovaks (2006), Acta Biochim. Pol., 53, 783-787.
[Juretic 2006] Juretic, D.; Motejlkova, A.; Kunovi?, B.; Reki?, B.; Flegar-Mestri?, Z.; Vuji?, L.; Mesi?, R.; Lukac-Bajalo, J.; Simeon-Rudolf, V. Paraoxonase/arylesterase in serum of patients with type II diabetes mellitus (2006), Acta Pharm., 56, 59-68.
[Saruhan 2007] Saruhan, E.; Olgun, A.; Oztuerk, K.; Akman, S.; Erbil, M.K. Age-related paraoxonase activity changes in Turkish population (2007), Ann. N. Y. Acad. Sci., 1100, 218-222.
[Muacevic-Katanec 2007] Muacevic-Katanec, D.; Bradamante, V.; Poljicanin, T.; Reiner, Z.; Babic, Z.; Simeon-Rudolf, V.; Katanec, D. Clinical study on the effect of simvastatin on paraoxonase activity (2007), Arzneimittelforschung, 57, 647-653.
[Santanam 2007] Santanam, N.; Parthasarathy, S. Aspirin is a substrate for paraoxonase-like activity: implications in atherosclerosis (2007), Atherosclerosis, 191, 272-275.
[Aslan 2008] Aslan, M.; Nazligul, Y.; Horoz, M.; Bolukbas, C.; Bolukbas, F.F.; Gur, M.; Celik, H.; Erel, O. Serum paraoxonase-1 activity in Helicobacter pylori infected subjects (2008), Atherosclerosis, 196, 270-274.
[Rochu 2007a] Rochu, D.; Chabriere, E.; Renault, F.; Elias, M.; Clery-Barraud, C.; Masson, P. Stabilization of the active form(s) of human paraoxonase by human phosphate-binding protein (2007), Biochem. Soc. Trans., 35, 1616-1620.
[Nguyen 2006] Nguyen, S.D.; Sok, D.E. Preferable stimulation of PON1 arylesterase activity by phosphatidylcholines with unsaturated acyl chains or oxidized acyl chains at sn-2 position (2006), Biochim. Biophys. Acta, 1758, 499-508.
[Rochu 2007b] Rochu, D.; Renault, F.; Clery-Barraud, C.; Chabriere, E.; Masson, P. Stability of highly purified human paraoxonase (PON1): Association with human phosphate binding protein (HPBP) is essential for preserving its active conformation(s) (2007), Biochim. Biophys. Acta, 1774, 874-883.
[Sinan 2006b] Sinan, S.; Kockar, F.; Arslan, O. Novel purification strategy for human PON1 and inhibition of the activity by cephalosporin and aminoglikozide derived antibiotics (2006), Biochimie, 88, 565-574.
[Walker 2002] Walker, A.W.; Keasling, J.D. Metabolic engineering of Pseudomonas putida for the utilization of parathion as a carbon and energy source. (2002), Biotechnol. Bioeng., 78, 715-721.
[Forrest 2006] Forrest, S.R.; Elmore, B.B.; Palmer, J.D. Activity and lifetime of organophosphorous hydrolase (OPH) immobilized using layer-by-layer nano self-assembly on silicon microchannels (2006), Catal. Today, 120, 30-34.
[Sirivarasai 2007] Sirivarasai, J.; Kaojarern, S.; Yoovathaworn, K.; Sura, T. Paraoxonase (PON1) polymorphism and activity as the determinants of sensitivity to organophosphates in human subjects (2007), Chem. Biol. Interact., 168, 184-192.
[Schulpis 2007a] Schulpis, K.H.; Karikas, G.A.; Bartzeliotou, A.; Papakonstantinou, E.D.; Kalogerakou, M.; Tsakiris, S. The effect of diet on paraoxonase 1/arylesterase activities in patients with disorders of galactose metabolism (2007), Clin. Endocrinol. (Oxf.), 67, 687-692.
[Isik 2007] Isik, A.; Koca, S.S.; Ustundag, B.; Celik, H.; Yildirim, A. Paraoxonase and arylesterase levels in rheumatoid arthritis (2007), Clin. Rheumatol., 26, 342-348.
[Catano 2006] Catano, H.C.; Cueva, J.L.; Cardenas, A.M.; Izaguirre, V.; Zavaleta, A.I.; Carranza, E.; Hernandez, A.F. Distribution of paraoxonase-1 gene polymorphisms and enzyme activity in a Peruvian population (2006), Environ. Mol. Mutagen., 47, 699-706.
[Schulpis 2007b] Schulpis, K.H.; Bartzeliotou, A.; Tsakiris, S.; Gounaris, A.; Papassotiriou, I. Serum paraoxonase/arylesterase activities in phenylketonuric patients on diet (2007), Eur. J. Clin. Nutr., 61, 803-808.
[Yeung 2007] Yeung, D.T.; Smith, J.R.; Sweeney, R.E.; Lenz, D.E.; Cerasoli, D.M. Direct detection of stereospecific soman hydrolysis by wild-type human serum paraoxonase (2007), FEBS J., 274, 1183-1191.
[Gaidukov 2007] Gaidukov, L.; Tawfik, D.S. The development of human sera tests for HDL-bound serum PON1 and its lipolactonase activity (2007), J. Lipid Res., 48, 1637-1646.
[Park 2006] Park, C.H.; Nguyen, S.D.; Kim, M.R.; Jeong, T.S.; Sok, D.E. Differential effect of lysophospholipids on activities of human plasma paraoxonase1, either soluble or lipid-bound (2006), Lipids, 41, 371-380.
[Farid 2008] Farid, A.S.; Nakahara, K.; Murakami, N.; Hayashi, T.; Horii, Y. Decreased serum paraoxonase-1 activity during intestinal nematode (Nippostrongylus brasiliensis) infection in rats (2008), Am. J. Trop. Med. Hyg., 78, 770-776.
[Kanamori-Kataoka 2009] Kanamori-Kataoka, M.; Seto, Y. Paraoxonase activity against nerve gases measured by capillary electrophoresis and characterization of human serum paraoxonase (PON1) polymorphism in the coding region (Q192R) (2009), Anal. Biochem., 385, 94-100.
[Abd-Allah 2008] Abd-Allah, G.M.; Mariee, A.D. Nitrite-mediated inactivation of human plasma paraoxonase-1: possible beneficial effect of aromatic amino acids (2008), Appl. Biochem. Biotechnol., 150, 281-288.
[Efrat 2009] Efrat, M.; Rosenblat, M.; Mahmood, S.; Vaya, J.; Aviram, M. Di-oleoyl phosphatidylcholine (PC-18:1) stimulates paraoxonase 1 (PON1) enzymatic and biological activities: in vitro and in vivo studies (2009), Atherosclerosis, 202, 461-469.
[Blum 2008] Blum, M.M.; Timperley, C.M.; Williams, G.R.; Thiermann, H.; Worek, F. Inhibitory potency against human acetylcholinesterase and enzymatic hydrolysis of fluorogenic nerve agent mimics by human paraoxonase 1 and squid diisopropyl fluorophosphatase (2008), Biochemistry, 47, 5216-5224.
[Kotur-Stevuljevic 2008] Kotur-Stevuljevic, J.; Spasic, S.; Jelic-Ivanovic, Z.; Spasojevic-Kalimanovska, V.; Stefanovic, A.; Vujovic, A.; Memon, L.; Kalimanovska-Ostric, D. PON1 status is influenced by oxidative stress and inflammation in coronary heart disease patients (2008), Clin. Biochem., 41, 1067-1073.
[Alici 2008] Alici, H.A.; Ekinci, D.; Beydemir, S. Intravenous anesthetics inhibit human paraoxonase-1 (PON1) activity in vitro and in vivo (2008), Clin. Biochem., 41, 1384-1390.
[Schulpis 2008] Schulpis, K.H.; Barzeliotou, A.; Papadakis, M.; Rodolakis, A.; Antsaklis, A.; Papassotiriou, I.; Vlachos, G.D. Maternal chronic hepatitis B virus is implicated with low neonatal paraoxonase/arylesterase activities (2008), Clin. Biochem., 41, 282-287.
[Barim 2009] Barim, A.O.; Aydin, S.; Colak, R.; Dag, E.; Deniz, O.; Sahin, I. Ghrelin, paraoxonase and arylesterase levels in depressive patients before and after citalopram treatment (2009), Clin. Biochem., 42, 1076-1081.
[Kasprzak 2009] Kasprzak, M.; Iskra, M.; Majewski, W.; Wielkoszynski, T. Arylesterase and paraoxonase activity of paraoxonase (PON1) affected by ischemia in the plasma of patients with arterial occlusion of the lower limbs (2009), Clin. Biochem., 42, 50-56.
[Garces 2008] Garces, C.; Lopez-Simon, L.; Rubio, R.; Benavente, M.; Cano, B.; Ortega, H.; de Oya, M. High-density lipoprotein cholesterol and paraoxonase 1 (PON1) genetics and serum PON1 activity in prepubertal children in Spain (2008), Clin. Chem. Lab. Med., 46, 809-813.
[van den Berg 2008] van den Berg, S.W.; Jansen, E.H.; Kruijshoop, M.; Beekhof, P.K.; Blaak, E.; van der Kallen, C.J.; van Greevenbroek, M.M.; Feskens, E.J. Paraoxonase 1 phenotype distribution and activity differs in subjects with newly diagnosed Type 2 diabetes (the CODAM Study) (2008), Diabet. Med., 25, 186-193.
[Marsillach 2008] Marsillach, J.; Mackness, B.; Mackness, M.; Riu, F.; Beltran, R.; Joven, J.; Camps, J. Immunohistochemical analysis of paraoxonases-1, 2, and 3 expression in normal mouse tissues (2008), Free Radic. Biol. Med., 45, 146-157.
[Camuzcuoglu 2009a] Camuzcuoglu, H.; Arioz, D.T.; Toy, H.; Kurt, S.; Celik, H.; Erel, O. Serum paraoxonase and arylesterase activities in patients with epithelial ovarian cancer (2009), Gynecol. Oncol., 112, 481-485.
[Parker-Katiraee 2008] Parker-Katiraee, L.; Bousiaki, E.; Monk, D.; Moore, G.E.; Nakabayashi, K.; Scherer, S.W. Dynamic variation in allele-specific gene expression of Paraoxonase-1 in murine and human tissues (2008), Hum. Mol. Genet., 17, 3263-3270.
[Rock 2008] Rock, W.; Rosenblat, M.; Miller-Lotan, R.; Levy, A.P.; Elias, M.; Aviram, M. Consumption of wonderful variety pomegranate juice and extract by diabetic patients increases paraoxonase 1 association with high-density lipoprotein and stimulates its catalytic activities (2008), J. Agric. Food Chem., 56, 8704-8713.
[Pasca 2010] Pasca, S.P.; Dronca, E.; Nemes, B.; Kaucsar, T.; Endreffy, E.; Iftene, F.; Benga, I.; Cornean, R.; Dronca, M. Paraoxonase 1 activities and polymorphisms in autism spectrum disorders (2010), J. Cell. Mol. Med., 14, 600-607.
[Jaichander 2008] Jaichander, P.; Selvarajan, K.; Garelnabi, M.; Parthasarathy, S. Induction of paraoxonase 1 and apolipoprotein A-I gene expression by aspirin (2008), J. Lipid Res., 49, 2142-2148.
[Wills 2008] Wills, A.M.; Landers, J.E.; Zhang, H.; Richter, R.J.; Caraganis, A.J.; Cudkowicz, M.E.; Furlong, C.E.; Brown, R.H. Paraoxonase 1 (PON1) organophosphate hydrolysis is not reduced in ALS (2008), Neurology, 70, 929-934.
[Hu 2009] Hu, X.; Jiang, X.; Lenz, D.E.; Cerasoli, D.M.; Wallqvist, A. In silico analyses of substrate interactions with human serum paraoxonase 1 (2009), Proteins, 75, 486-498.
[Richter 2009] Richter, R.J.; Jarvik, G.P.; Furlong, C.E. Paraoxonase 1 (PON1) status and substrate hydrolysis (2009), Toxicol. Appl. Pharmacol., 235, 1-9.
[Hsu 2008] Hsu, Y.T.; Su, C.Y.; Du, H.C.; Jao, S.C.; Li, W.S. Evaluation of organophosphorus chemicals-degrading enzymes: a comparison of Escherichia coli and human cytosolic aminopeptidase P (2008), Chem. Biodivers., 5, 1401-1411.
[Nguyen 2009] Nguyen, S.D.; Hung, N.D.; Cheon-Ho, P.; Ree, K.M.; Dai-Eun, S. Oxidative inactivation of lactonase activity of purified human paraoxonase 1 (PON1) (2009), Biochim. Biophys. Acta, 1790, 155-160.
[Popa 2009] Popa, C.; van Tits, L.J.; Barrera, P.; Lemmers, H.L.; van den Hoogen, F.H.; van Riel, P.L.; Radstake, T.R.; Netea, M.G.; Roest, M.; Stalenhoef, A.F. Anti-inflammatory therapy with tumour necrosis factor alpha inhibitors improves high-density lipoprotein cholesterol antioxidative capacity in rheumatoid arthritis patients (2009), Ann. Rheum. Dis., 68, 868-872.
[Samra 2010] Samra, Z.Q.; Shabir, S.; Rehmat, Z.; Zaman, M.; Nazir, A.; Dar, N.; Athar, M.A. Synthesis of cholesterol-conjugated magnetic nanoparticles for purification of human paraoxonase 1 (2010), Appl. Biochem. Biotechnol., 162, 671-686.
[Gencer 2009] Gencer, N.; Arslan, O. Purification human PON1Q192 and PON1R192 isoenzymes by hydrophobic interaction chromatography and investigation of the inhibition by metals (2009), J. Chromatogr. B, 877, 134-140.
[Renault 2010] Renault, F.; Carus, T.; Clery-Barraud, C.; Elias, M.; Chabriere, E.; Masson, P.; Rochu, D. Integrative analytical approach by capillary electrophoresis and kinetics under high pressure optimized for deciphering intrinsic and extrinsic cofactors that modulate activity and stability of human paraoxonase (PON1) (2010), J. Chromatogr. B, 878, 1346-1355.
[Ekinci 2009] Ekinci, D.; Beydemir, S. Effect of some analgesics on paraoxonase-1 purified from human serum (2009), J. Enzyme Inhib. Med. Chem., 24, 1034-1039.
[Fairchild 2011] Fairchild, S.Z.; Peterson, M.W.; Hamza, A.; Zhan, C.G.; Cerasoli, D.M.; Chang, W.E. Computational characterization of how the VX nerve agent binds human serum paraoxonase 1 (2011), J. Mol. Model., 17, 97-109.
[Camuzcuoglu 2009b] Camuzcuoglu, H.; Toy, H.; Cakir, H.; Celik, H.; Erel, O. Decreased paraoxonase and arylesterase activities in the pathogenesis of future atherosclerotic heart disease in women with gestational diabetes mellitus (2009), J. Womens Health (Larchmt), 18, 1435-1439.
[Cole 2010] Cole, T.B.; Jansen, K.; Park, S.; Li, W.F.; Furlong, C.E.; Costa, L.G. The toxicity of mixtures of specific organophosphate compounds is modulated by paraoxonase 1 status (2010), Adv. Exp. Med. Biol., 660, 47-60.
[Harisa 2011] Harisa, G. L-arginine ameliorates arylesterase/paraoxonase activity of paraoxonase-1 in hypercholesterolemic rats (2011), Asian J. Biochem., 6, 263-272.
[Valiyaveettil 2010] Valiyaveettil, M.; Alamneh, Y.; Biggemann, L.; Soojhawon, I.; Doctor, B.P.; Nambiar, M.P. Efficient hydrolysis of the chemical warfare nerve agent tabun by recombinant and purified human and rabbit serum paraoxonase 1 (2010), Biochem. Biophys. Res. Commun., 403, 97-102.
[Valiyaveettil 2011a] Valiyaveettil, M.; Alamneh, Y.; Rezk, P.; Biggemann, L.; Perkins, M.W.; Sciuto, A.M.; Doctor, B.P.; Nambiar, M.P. Protective efficacy of catalytic bioscavenger, paraoxonase 1 against sarin and soman exposure in guinea pigs (2011), Biochem. Pharmacol., 81, 800-809.
[Moghtaderi 2011] Moghtaderi, A.; Hashemi, M.; Dabiri, S.; Moazeni-Roodi, A.; Hosseini, M. Serum paraoxonase and arylesterase activities in patients with lacunar infarction: a case control study (2011), Clin. Biochem., 44, 288-292.
[Hashemi 2011] Hashemi, M.; Kordi-Tamandani, D.M.; Sharifi, N.; Moazeni-Roodi, A.; Kaykhaei, M.A.; Narouie, B.; Torkmanzehi, A. Serum paraoxonase and arylesterase activities in metabolic syndrome in Zahedan, southeast Iran (2011), Eur. J. Endocrinol., 164, 219-222.
[Cayir 2010] Cayir, K.; Bilici, M.; Tekin, S.; Kara, F.; Turkyilmaz, A.; Yildirim, A. Serum paraoxonase and arylesterase activities in esophageal cancer: A controlled study (2010), Eur. J. Gen. Med., 7, 398-403.
[Bayrak 2011] Bayrak, A.; Bayrak, T.; Demirpence, E.; Kilinc, K. Differential hydrolysis of homocysteine thiolactone by purified human serum (192)Q and (192)R PON1 isoenzymes (2011), J. Chromatogr. B, 879, 49-55.
[Duygu 2011] Duygu, F.; Tekin Koruk, S.; Aksoy, N. Serum paraoxonase and arylesterase activities in various forms of hepatitis B virus infection (2011), J. Clin. Lab. Anal., 25, 311-316.
[Kockar 2010] Kockar, F.; Sinan, S.; Yildirim, H.; Arslan, O. Differential effects of some antibiotics on paraoxonase enzyme activity on human hepatoma cells (HepG2) in vitro (2010), J. Enzyme Inhib. Med. Chem., 25, 715-719.
[Sayin 2012] Sayin, D.; Cakir, D.T.; Gencer, N.; Arslan, O. Effects of some metals on paraoxonase activity from shark Scyliorhinus canicula (2012), J. Enzyme Inhib. Med. Chem., 27, 595-598.
[Arslan 2012] Arslan, M.; Gencer, N.; Arslan, O.; Guler, O.O. In vitro efficacy of some cattle drugs on bovine serum paraoxonase 1 (PON1) activity (2012), J. Enzyme Inhib. Med. Chem., 27, 72272-9.
[Valiyaveettil 2011b] Valiyaveettil, M.; Alamneh, Y.; Biggemann, L.; Soojhawon, I.; Farag, H.A.; Agrawal, P.; Doctor, B.P.; Nambiar, M.P. In vitro efficacy of paraoxonase 1 from multiple sources against various organophosphates (2011), Toxicol. In Vitro, 25, 905-913.
[Erzengin 2012] Erzengin, M.; Basaran, I.; Cakir, U.; Aybey, A.; Sinan, S. In vitro inhibition effect of some dihydroxy coumarin compounds on purified human serum paraoxonase 1 (PON1) (2012), Appl. Biochem. Biotechnol., 168, 1540-1548.
[Erzengin 2014] Erzengin, M.; Demir, D.; Arslan, M.; Sinan, S. Purification and characterization of paraoxonase 1 (PON1) from Swiss Black, Holstein, and Montofon bovines (2014), Appl. Biochem. Biotechnol., 173, 1597-1606.
[Dedeoglu 2014] Dedeoglu, N.; Arslan, M.; Erzengin, M. Purification of Holstein bull semen paraoxonase 1 (PON1) by hydrophobic interaction chromatography and investigation of its inhibition kinetics by heavy metals (2014), Biol. Trace Elem. Res., 158, 29-35.
[Kartkaya 2013] Kartkaya, K.; Oglakci, A.; sentuerk, H.; Bayramoglu, G.; Canbek, M.; Kanbak, G. Investigation of the possible protective role of gallic acid on paraoxanase and arylesterase activities in livers of rats with acute alcohol intoxication (2013), Cell Biochem. Funct., 31, 208-213.
[Olama 2013] Olama, S.M.; Elarman, M.M. Evaluation of paraoxonase and arylesterase activities in Egyptian patients with ankylosing spondylitis (2013), Rheumatol. Int., 33, 1487-1494.
[Abulimite 2015] Abulimite, Z.; Mu, X.; Xiao, S.; Liu, M.; Li, Q.; Chen, G. New chemiluminescent substrates of paraoxonase 1 with improved specificity synthesis and properties (2015), Appl. Biochem. Biotechnol., 176, 301-316 .
[Tripathy 2017] Tripathy, R.K.; Aggarwal, G.; Bajaj, P.; Kathuria, D.; Bharatam, P.V.; Pande, A.H. Towards understanding the catalytic mechanism of human paraoxonase 1 experimental and in silico mutagenesis studies (2017), Appl. Biochem. Biotechnol., 182, 1642-1662 .
[Kul 2017] Kul, A.; Uzkeser, H.; Ozturk, N. Paraoxonase and arylesterase levels in Behcets disease and their relations with the disease activity (2017), Biochem. Genet., 55, 335-344 .
[Ponce-Ruiz 2017] Ponce-Ruiz, N.; Murillo-Gonzalez, F.E.; Rojas-Garcia, A.E.; Mackness, M.; Bernal-Hernandez, Y.Y.; Barron-Vivanco, B.S.; Gonzalez-Arias, C.A.; Medina-Diaz, I.M. Transcriptional regulation of human paraoxonase 1 by nuclear receptors (2017), Chem. Biol. Interact., 268, 77-84 .
[Zsiros 2016] Zsiros, N.; Koncsos, P.; Lorincz, H.; Seres, I.; Katko, M.; Szentpeteri, A.; Varga, V.E.; Fueloep, P.; Paragh, G.; Harangi, M. Paraoxonase-1 arylesterase activity is an independent predictor of myeloperoxidase levels in overweight patients with or without cardiovascular complications (2016), Clin. Biochem., 49, 862-867 .
[Arulkumar 2017] Arulkumar, M.; Vijayan, R.; Penislusshiyan, S.; Sathishkumar, P.; Angayarkanni, J.; Palvannan, T. Alteration of paraoxonase, arylesterase and lactonase activities in people around fluoride endemic area of Tamil Nadu, India (2017), Clin. Chim. Acta, 471, 206-215 .
[Bizon 2018] Bizon, A.; Milnerowicz, H. The effect of divalent metal chelators and cadmium on serum phosphotriesterase, lactonase and arylesterase activities of paraoxonase 1 (2018), Environ. Toxicol. Pharmacol., 58, 77-83 .
[Kahveci 2015] Kahveci, H.; Laloglu, F.; Kilic, O.; Ciftel, M.; Yildirim, A.; Orbak, Z.; Ertekin, V.; Laloglu, E. Serum paraoxonase and arylesterase values as antioxidants in healthy premature infants at fasting and posprandial times (2015), Eur. Rev. Med. Pharmacol. Sci., 19, 1761-1765 .
[Cebi 2015] Cebi, A.; Akgun, E.; Esen, R.; Demir, H.; Cifci, A. The activities of serum paraoxonase and arylesterase and lipid profile in acute myeloid leukemia preliminary results (2015), Eur. Rev. Med. Pharmacol. Sci., 19, 4590-4594 .
[Perla-Kajan 2018] Perla-Kajan, J.; Borowczyk, K.; Glowacki, R.; Nygard, O.; Jakubowski, H. Paraoxonase 1 Q192R genotype and activity affect homocysteine thiolactone levels in humans (2018), FASEB J., 32, 6019 .
[Gudla 2019] Gudla, R.; Konduru, G.V.; Adimurty, N.H.; Siddavattam, D. Organophosphate hydrolase interacts with Ton components and is targeted to the membrane only in the presence of the ExbB/ExbD complex (2019), FEBS Lett., 593, 581-593 .
[Parthasarathy 2016] Parthasarathy, S.; Parapatla, H.; Nandavaram, A.; Palmer, T.; Siddavattam, D. Organophosphate hydrolase is a lipoprotein and interacts with Pi-specific transport system to facilitate growth of Brevundimonas diminuta using OP insecticide as source of Phosphate (2016), J. Biol. Chem., 291, 7774-7785 .
[Yun 2017] Yun, H.; Yu, J.; Kim, S.; Lee, N.; Lee, J.; Lee, S.; Kim, N.D.; Yu, C.; Rho, J. Expression and purification of biologically active recombinant human paraoxonase 1 from a Drosophila S2 stable cell line (2017), Protein Expr. Purif., 131, 34-41 .
[Korkmaz 2016] Korkmaz, H.; Tabur, S.; Ozkaya, M.; Oguz, E.; Elboga, U.; Aksoy, N.; Akarsu, E. Paraoxonase and arylesterase levels in autoimmune thyroid diseases (2016), Redox Rep., 21, 227-231 .
[Korkmaz 2015] Korkmaz, H.; Tabur, S.; Oezkaya, M.; Aksoy, N.; Yildiz, H.; Akarsu, E. Paraoxonase and arylesterase activities in patients with papillary thyroid cancer (2015), Scand. J. Clin. Lab. Invest., 75, 259-264 .